iRM23NL: Genome-scale metabolic model of Rothia mucilaginosa DSM20746 (BioModels MODEL2310240001): Nicotinate and nicotinamide metabolism
Organism: Rothia mucilaginosa ATCC 25296
10 reactions and 7 genes.

- H2O + NAD+ => AMP + 2 H+ + NMN in the cytosol. NAD diphosphatase (EC 3.6.1.22, 3.6.1.9), encoded by ligA [ROTMU0001_RS06700] or nudC [ROTMU0001_RS05155]. Rhea 11800, 11801; KEGG R00103; MetaNetX MNXR101861.
- H2O + NMN => Ammonium + Nicotinate D-ribonucleotide in the cytosol. Nicotinamide-nucleotide amidase (EC 3.5.1.42), no gene assigned. Rhea 12400, 12401; KEGG R02322; MetaNetX MNXR101969.
- ATP + H+ + Nicotinate D-ribonucleotide <=> Deamino-NAD+ + Diphosphate in the cytosol. Nicotinate-nucleotide adenylyltransferase (EC 2.7.7.1, 2.7.7.18), encoded by nadD [ROTMU0001_RS01980]. Rhea 22860, 22861; KEGG R03005; MetaNetX MNXR101978.
- ATP + Deamino-NAD+ + Ammonium => AMP + H+ + NAD+ + Diphosphate in the cytosol. NAD synthase (nh3) (EC 6.3.1.5, 6.3.5.1), encoded by nadE [ROTMU0001_RS08240]. Rhea 21188, 21189; KEGG R00189; MetaNetX MNXR101897.
- ATP + NAD+ => ADP + H+ + NADP+ in the cytosol. NAD kinase (EC 2.7.1.23), encoded by ROTMU0001_RS01240. Rhea 18629, 18630; KEGG R00104; MetaNetX MNXR101882.
- H2O + NAD+ => ADPribose + H+ + Nicotinamide in the cytosol. NAD nucleosidase (EC 3.2.2.5, 3.2.2.6, 3.5.1.-), no gene assigned. Rhea 16301, 16302; KEGG R00102; MetaNetX MNXR101888.
- H2O + NAD+ + Succinic semialdehyde => 2 H+ + NADH + Succinate in the cytosol. Succinate-semialdehyde dehydrogenase (NAD) (EC 1.2.1.16, 1.2.1.24), encoded by ROTMU0001_RS02370. Rhea 13217, 13218; KEGG R00713; MetaNetX MNXR104540.
- L-Aspartate + NAD+ => 2 H+ + Iminoaspartate + NADH in the cytosol. L-aspartate oxidase (EC 1.4.1.21), no gene assigned. Rhea 42440, 42441; KEGG R07410; MetaNetX MNXR96089.
- Dihydroxyacetone phosphate + Iminoaspartate => 2 H2O + Phosphate + Quinolinate in the cytosol. Quinolinate synthase (EC 2.5.1.72), no gene assigned. Rhea 25888, 25889; KEGG R04292; MetaNetX MNXR103400.
- 2 H+ + 5-Phospho-alpha-D-ribose 1-diphosphate + Quinolinate => CO2 + Nicotinate D-ribonucleotide + Diphosphate in the cytosol. Nicotinate-nucleotide diphosphorylase (carboxylating) (EC 2.4.2.19), encoded by ROTMU0001_RS01840. Rhea 12733, 12734; KEGG R03348; MetaNetX MNXR101980.